Reaction: NAD+ + H2O + 20-CHO-6-trans-12-epi-Leukotriene B4 <-> NADH + H+ + 20-COOH-6-trans-12-epi-Leukotriene B4 (SABIO-RK)
MetaNetX Reaction: MNXR134065

Homo sapiens: aldehyde dehydrogenase (NAD+) (EC 1.2.1.3), ALDH3A2 (P51648). Source: Identification of an aldehyde dehydrogenase in the microsomes of human polymorphonuclear leukocytes that metabolizes 20-aldehyde leukotriene B4 (PMID 2549038).
  - NAD+ + 20-CHO-6-trans-12-epi-Leukotriene B4 + H2O => 20-COOH-6-trans-12-epi-Leukotriene B4 + NADH + H+; tissue polymorphonuclear leukocyte; rate law Michaelis-Menten; pH 6.5, 37 °C; concentration(NAD+) 0.0001 M, Km(20-CHO-6-trans-12-epi-Leukotriene B4) 3.5e-06 M, concentration(20-CHO-6-trans-12-epi-Leukotriene B4) 0 to 4.8e-06 M, Vmax 4.498e-09 mol s^-1 g^-1
  - NAD+ + H2O + 20-CHO-6-trans-12-epi-Leukotriene B4 => H+ + NADH + 20-COOH-6-trans-12-epi-Leukotriene B4; tissue polymorphonuclear leukocyte; rate law Michaelis-Menten; pH 6.5, 37 °C; concentration(20-CHO-6-trans-12-epi-Leukotriene B4) 0 to 4.8e-06 M, Vmax 2.902e-09 mol s^-1 g^-1, concentration(NAD+) 0.0001 M, Km(20-CHO-6-trans-12-epi-Leukotriene B4) 2.4e-06 M